VIL1 (Homo sapiens): relations recorded in Comparative Toxicogenomics Database

VIL1 is affected by 17beta-estradiol [PMID 20106945]; 2,3,7,8-tetrachlorodibenzodioxine [PMID 20106945, 21632981]; 3,3',4,4',5-pentachlorobiphenyl [PMID 23146750]; Arsenic Trioxide [PMID 29355690]; MeIQx [PMID 20816883]; N(alpha)-methyl-L-tryptophan [PMID 31054353]; N-Nitrosopyrrolidine [PMID 32234424]; arsenic acid [PMID 29355690]; benzo[a]pyrene [PMID 19770486, 32234424]; bisphenol A [PMID 30903817]; butanal [PMID 26079696]; caffeine [PMID 35688186]; copper(II) sulfate [PMID 19549813]; cyclosporin A [PMID 19770486, 20106945, 25562108, 27989131]; folic acid [PMID 21867686]; methotrexate [PMID 24449571]; paracetamol [PMID 21420995, 29067470]; perfluorononanoic acid [PMID 32588087]; phenobarbital [PMID 19084549]; poly(ethylene glycol) [PMID 24888373]; quercetin [PMID 21632981]; silicon dioxide [PMID 23806026, 25895662]; sodium arsenite [PMID 29301061]; tanespimycin [PMID 31370342]; triclosan [PMID 30510588].
VIL1 is affected by troglitazone [PMID 14634802, 28973697]; urethane [PMID 28818685]; valproic acid [PMID 24935251, 25979313, 29154799].